MNXR140783: RXN-6.c

Reaction: 2-amino-4-carboxypyrimidine = 2-hydroxy-4-carboxypyrimidine
Not balanced or not checked.
Compounds:
- 2-amino-4-carboxypyrimidine (MNXM6692; metacycM:2-AMINO-4-CARBOXYPYRIMIDINE), C5H4N3O2, charge -1, SMILES NC1=NC=CC(C(=O)[O-])=N1
- 2-hydroxy-4-carboxypyrimidine (MNXM6717; metacycM:2-HYDROXY-4-CARBOXYPYRIMIDINE), C5H3N2O3, charge -1, SMILES O=C([O-])C1=NC(O)=NC=C1

The same reaction in each source database:
- MetaCyc RXN-6: 2-hydroxy-4-carboxypyrimidine => 2-amino-4-carboxypyrimidine
- ModelSEED rxn24125 (RXN-6.c): 2-hydroxy-4-carboxypyrimidine = 2-amino-4-carboxypyrimidine
